Glycan: (Gal)1 (GlcNAc)3 (Man)3
KEGG glycan G05763

Properties
  Mass: 1276.2
  Composition: (Gal)1 (GlcNAc)3 (Man)3
